Caption: Modeled coagulation cascade with incorporated coagulation factors and reaction rates. Conversion, catalysis, and inhibition are indicated with black, green, and red arrows, respectively. TF = tissue factor, TFPI = tissue factor pathway inhibitor. The model is partially adopted from Ratto et al. and Chatterjee et al.26,43
Paper: In silico analysis of patient specific coagulation and flow effects on fibrin clot formation. J. M. H. Cruts, et al. Sci Rep. 2026;16(NA). PMC13212964, F2
Pathway figure: Modeled coagulation cascade with incorporated coagulation factors and reaction rates
